Caption: Salvianolic acid biosynthetic pathway in S. miltiorrhiza. Abbreviations for synthetases and compounds refer to the Abbreviations table and Introduction text.
Paper: Tanshinone and salvianolic acid biosynthesis are regulated by SmMYB98 in Salvia miltiorrhiza hairy roots. Xiaolong Hao, et al. J Adv Res. 2020 May;23:1-12. PMC7016019, F2
Pathway figure: Salvianolic acid biosynthetic pathway in S
